Relations of Homo sapiens ZNF439 in Comparative Toxicogenomics Database, through Pathway Commons
This database curates links between chemicals and genes. Its gene-to-gene pairs are inferred by rule, often only because both genes are linked to the same chemical, so the cited papers may not show a direct effect.

ZNF439 has its expression controlled by INS [PMID 28628672]; NOG [PMID 27188386].
ZNF439 is affected by 3-isobutyl-1-methyl-7H-xanthine [PMID 28628672]; 4,4'-sulfonyldiphenol [PMID 28628672, 31601247]; CGP 52608 [PMID 28238834]; Lactic Acid [PMID 30851411]; Licochalcone B [PMID 33647349]; Resveratrol [PMID 23557933]; S-(1,2-dichlorovinyl)-L-cysteine [PMID 35811015]; belinostat [PMID 27188386]; benzo[a]pyrene [PMID 27901495]; dexamethasone [PMID 28628672]; dorsomorphin [PMID 27188386]; fulvestrant [PMID 31601247]; hydralazine [PMID 17183730]; indometacin [PMID 28628672]; lipopolysaccharide [PMID 35811015]; phenylmercury acetate [PMID 26272509, 27188386]; quercetin [PMID 21632981]; trichostatin A [PMID 26272509, 27188386]; valproic acid [PMID 17183730, 24935251, 28001369].
ZNF439 is in a complex with RORA.